MERS-CoV uncleaved Spike protein complex
Organism: Betacoronavirus England 1
Complex Portal accession: CPX-7089
Assembly: Homotrimer

Spike protein complex of the MERS coronavirus that binds to human receptor DPP4 (P27487). Cell entry via binding of Spike to the DPP4 receptor (CPX-5768) relies on two proteolytic cleavage events facilitated by host proteases, such as furin (P09958) and TMPRSS2 (O15393): the first cleavage occurs at the S1/S2 site, the second at the S2' site. Cleavage at the S1/S2 site can occur prior to exit from an infected cell or once bound to DPP4 on the surface of a new host cell. Cleavage at the S2' site occurs only on the surface of the new host cell. While furin is active in the Golgi and on the plasma membrane and can cleave Spike at both cleavage sites, TMPRSS2 only facilitates S2' cleavage on the plasma membrane. While cleaved Spike (CPX-5766) greatly enhances viral entry into the host cell, it is not strictly required for infection and not all Spike complexes on the viral surface are cleaved. Alternatively, virions can enter the cell via the endosomal pathway and the use of an alternative protease, e.g. cathepsin L (P07711). Some variants of Spike carry mutations in the furin cleavage site that increases the proportion of cleaved Spike complexes which is linked to a higher infectivity of these variants.

Properties: The Spike protein is cleaved by a host protease, e.g. furin (P09958), into S1 and S2 chains at the sequence motif R-X-R/K-R, where X can be any amino acid residue (CPX-5766). The cleavage alters the conformation of Spike and, once bound to the host cell via its receptor DPP4 (CPX-5768), an S2' cleavage site is exposed to a second host protease, e.g. TMPRSS2 (O15393), on the cell surface of a new host cell. This second cleavage exposes a run of hydrophobic amino acids that rapidly buries itself in the host cell membrane. Next, the S1 domains appear to spontaneously dissociate from the complex while the S1/S2-S2' fragment remains an integral par of this complex. This allows the tightly packed S2 trimer to stretch out into a long central three-stranded coiled-coil which subsequently folds back onto itself to form a six-helix bundle structure. Acting like a SNARE complex, this forces the viral and cell membranes to fuse.

Gene Ontology: positive regulation of viral entry into host cell (GO:0046598); membrane fusion (GO:0061025); receptor-mediated virion attachment to host cell (GO:0046813); viral envelope (GO:0019031); host cell surface receptor binding (GO:0046789)

Components:
- S (Spike glycoprotein, UniProt K9N5Q8), 3 copies

Disease: Coronavirus infectious disease [EFO:0007224]: results in infection in animals and humans, has material basis in coronaviruses, which are transmitted by droplet spread of respiratory secretions or transmitted by ingestion of contaminated food.
PDB structures: 5x59, 5x5f, 7m5e
EMDB maps: EMD-23674, EMD-6704, EMD-6706, EMD-6707
Evidence: physical interaction evidence used in manual assertion (ECO:0000353); wwpdb:5x5c
References: PMID 32203189, PMID 28393837, PMID 32288963, PMID 31792450, PMID 27791014